Reaction: 3'-Phosphoadenylyl sulfate + Glucuronyl-glucosamine <-> Adenosine 3',5'-bisphosphate + Glucuronyl-N-sulfoglucosamine (SABIO-RK)
MetaNetX Reaction: MNXR133874

Rattus norvegicus: [heparan sulfate]-glucosamine N-sulfotransferase (EC 2.8.2.8), Ndst1 (Q02353). Source: Functional Analysis of Conserved Cysteines in Heparan Sulfate N-Deacetylase-N-sulfotransferases (PMID 9890952).
  - Glucuronyl-glucosamine + 3'-Phosphoadenylyl sulfate => Adenosine 3',5'-bisphosphate + Glucuronyl-N-sulfoglucosamine; tissue liver; recombinant; pH 7.2, 37 °C; concentration(unknown compound) 0.0008 mg/ml, Vmax 0.03507 mol s^-1 g^-1, kcat 4.2 s^-1, Km(Glucuronyl-glucosamine) 0.00016 M, kcat/Km(Glucuronyl-glucosamine) 2.6e+04 M^-1 s^-1
  - Glucuronyl-glucosamine + 3'-Phosphoadenylyl sulfate => Adenosine 3',5'-bisphosphate + Glucuronyl-N-sulfoglucosamine; tissue liver; kcat/Km(Glucuronyl-glucosamine) 3.6e+04 M^-1 s^-1, Km(Glucuronyl-glucosamine) 8e-05 M, concentration(Enzyme) 0.0008 mg/ml, Vmax 0.0242 mol s^-1 g^-1, kcat 2.9 s^-1
  - Glucuronyl-glucosamine + 3'-Phosphoadenylyl sulfate => Glucuronyl-N-sulfoglucosamine + Adenosine 3',5'-bisphosphate; tissue liver; Km(Glucuronyl-glucosamine) 4.3e-05 M, Vmax 0.01198 mol s^-1 g^-1, kcat/Km(Glucuronyl-glucosamine) 3.3e+04 M^-1 s^-1, kcat 1.44 s^-1, concentration(Enzyme) 0.0008 mg/ml
  - 3'-Phosphoadenylyl sulfate + Glucuronyl-glucosamine => Glucuronyl-N-sulfoglucosamine + Adenosine 3',5'-bisphosphate; tissue liver; Vmax 0.03477 mol s^-1 g^-1, Km(Glucuronyl-glucosamine) 0.000121 M, concentration(Enzyme) 0.0008 mg/ml, kcat/Km(Glucuronyl-glucosamine) 3.4e+04 M^-1 s^-1, kcat 4.2 s^-1
  - Glucuronyl-glucosamine + 3'-Phosphoadenylyl sulfate => Glucuronyl-N-sulfoglucosamine + Adenosine 3',5'-bisphosphate; tissue liver; kcat/Km(Glucuronyl-glucosamine) 7000 M^-1 s^-1, Km(Glucuronyl-glucosamine) 3.5e-05 M, Vmax 0.002117 mol s^-1 g^-1, kcat 0.26 s^-1, concentration(Enzyme) 0.0008 mg/ml
  - 3'-Phosphoadenylyl sulfate + Glucuronyl-glucosamine => Glucuronyl-N-sulfoglucosamine + Adenosine 3',5'-bisphosphate; tissue liver; Km(Glucuronyl-glucosamine) 2.9e-05 M, Vmax 0.002367 mol s^-1 g^-1, kcat 0.29 s^-1, concentration(Enzyme) 0.0008 mg/ml, kcat/Km(Glucuronyl-glucosamine) 1e+04 M^-1 s^-1
  - 3'-Phosphoadenylyl sulfate + Glucuronyl-glucosamine => Glucuronyl-N-sulfoglucosamine + Adenosine 3',5'-bisphosphate; tissue liver; kcat 4.02 s^-1, concentration(Enzyme) 0.0008 mg/ml, kcat/Km(Glucuronyl-glucosamine) 2.8e+04 M^-1 s^-1, Vmax 0.03347 mol s^-1 g^-1, Km(Glucuronyl-glucosamine) 0.000142 M